Relations of Homo sapiens RAP1GAP in PhosphoSitePlus, through Pathway Commons

RAP1GAP has its phosphorylation controlled by CDK1 [PMID 1406653, 18669648, 20068231, 22617229, 22964224, 23186163 and 9 more]; PLK1 [PMID 14660640, 25329897]; PRKACA [PMID 1406653, 18669648, 19218462, 20044836, 20071362, 21983960 and 11 more].